EC 3.2.1.21: beta-glucosidase (BRENDA) (part 11 of 32)
Reaction: Hydrolysis of terminal, non-reducing beta-D-glucosyl residues with release of beta-D-glucose
kcat in Sorghum bicolor: 13.46 s-1 for Dhurrin (pH 5.8, 37°C, mutant Chim15 (chimeric construct: parental Zea mays Glu1 with exchanged domain 496-518 of Sorghum Dhr1)) [Cicek 2000]; 18.68 s-1 for Dhurrin (pH 5.8, 37°C, mutant Chim17 (chimeric construct: parental Sorghum Dhr1 with exchanged domain 462-508 of Zea mays)) [Cicek 2000]; 22.7 s-1 for Dhurrin (pH 5.8, 37°C, mutant Chim2 (chimeric construct: parental Zea mays Glu1 with exchanged domain 466-518 of Sorghum Dhr1)) [Cicek 2000]; 23.41 s-1 for Dhurrin (pH 5.8, 37°C, mutant Chim39 (chimeric construct: parental Sorghum Dhr1 with exchanged domain 466-492 of Zea mays)) [Cicek 2000]; 27.17 s-1 for Dhurrin (pH 5.8, 37°C, mutant Chim22 (chimeric construct: parental Zea mays Glu1 with exchanged domain 481-490 of Sorghum Dhr1)) [Cicek 2000]; 31.19 s-1 for 2-nitrophenyl beta-D-glucopyranoside (pH 5.8, 25°C, mutant Chim15 (chimeric construct: parental Zea mays Glu1 with exchanged domain 496-518 of Sorghum Dhr1)) [Cicek 2000]; 31.83 s-1 for Dhurrin (pH 5.8, 37°C, mutant Chim16 (chimeric construct: parental Zea mays Glu1 with exchanged domain 466-495 of Sorghum Dhr1)) [Cicek 2000]; 34.26 s-1 for 4-nitrophenyl beta-D-glucopyranoside (pH 5.8, 25°C, mutant Chim15 (chimeric construct: parental Zea mays Glu1 with exchanged domain 496-518 of Sorghum Dhr1)) [Cicek 2000]; 37.05 s-1 for 2-nitrophenyl beta-D-glucopyranoside (pH 5.8, 25°C, mutant Chim21 (chimeric construct: parental Zea mays Glu1 with exchanged domain 466-473 of Sorghum Dhr1)) [Cicek 2000]; 45.65 s-1 for 2-nitrophenyl beta-D-glucopyranoside (pH 5.8, 25°C, mutant Chim22 (chimeric construct: parental Zea mays Glu1 with exchanged domain 481-490 of Sorghum Dhr1)) [Cicek 2000]; 46.02 s-1 for Dhurrin (pH 5.8, 37°C, mutant Chim21 (chimeric construct: parental Zea mays Glu1 with exchanged domain 466-473 of Sorghum Dhr1)) [Cicek 2000]; 53.96 s-1 for Dhurrin (pH 5.8, 37°C, mutant Chim23 (chimeric construct: parental Sorghum Dhr1 with exchanged domain 492-508 of Zea mays)) [Cicek 2000]; 54.02 s-1 for 2-nitrophenyl beta-D-glucopyranoside (pH 5.8, 25°C, mutant Chim16 (chimeric construct: parental Zea mays Glu1 with exchanged domain 466-495 of Sorghum Dhr1)) [Cicek 2000]; 64.25 s-1 for 2-nitrophenyl beta-D-glucopyranoside (pH 5.8, 25°C, mutant Chim2 (chimeric construct: parental Zea mays Glu1 with exchanged domain 466-518 of Sorghum Dhr1)) [Cicek 2000]; 68.9 s-1 for 4-nitrophenyl beta-D-glucopyranoside (pH 5.8, 25°C, mutant Chim22 (chimeric construct: parental Zea mays Glu1 with exchanged domain 481-490 of Sorghum Dhr1)) [Cicek 2000]
kcat in Sorghum bicolor: 77.7 s-1 for Dhurrin (pH 5.8, 37°C, wild-type) [Cicek 2000]; 87.24 s-1 for 4-nitrophenyl beta-D-glucopyranoside (pH 5.8, 25°C, mutant Chim21 (chimeric construct: parental Zea mays Glu1 with exchanged domain 466-473 of Sorghum Dhr1)) [Cicek 2000]; 90.8 s-1 for 4-nitrophenyl beta-D-glucopyranoside (pH 5.8, 25°C, mutant Chim16 (chimeric construct: parental Zea mays Glu1 with exchanged domain 466-495 of Sorghum Dhr1)) [Cicek 2000]; 107.9 s-1 for 4-nitrophenyl beta-D-glucopyranoside (pH 5.8, 25°C, mutant Chim2 (chimeric construct: parental Zea mays Glu1 with exchanged domain 466-518 of Sorghum Dhr1)) [Cicek 2000]; 3.6 s-1 for Dhurrin (pH 5.8, 37°C, mutant A375P) [Verdoucq 2003]; 3.7 s-1 for Dhurrin (pH 5.8, 37°C, mutant V196F/L203F) [Verdoucq 2003]; 6.52 s-1 for Dhurrin (pH 5.8, 37°C, mutant F469Y) [Verdoucq 2003]; 9.2 s-1 for 2-nitrophenyl beta-D-glucopyranoside (pH 5.8, 37°C, mutant F469Y) [Verdoucq 2003]; 10.1 s-1 for 2-nitrophenyl beta-D-glucopyranoside (pH 5.8, 37°C, mutant V196F/L203F) [Verdoucq 2003]; 11.4 s-1 for 2-nitrophenyl beta-D-glucopyranoside (pH 5.8, 37°C, mutant A375P) [Verdoucq 2003]; 13.8 s-1 for 2-nitrophenyl beta-D-glucopyranoside (pH 5.8, 37°C, wild-type) [Verdoucq 2003]; 14.3 s-1 for Dhurrin (pH 5.8, 37°C, wild-type) [Verdoucq 2003]
kcat/KM in Sorghum bicolor: 22.43 mM-1 s-1 for 2-nitrophenyl beta-D-glucopyranoside (pH 5.8, 25°C, mutant Chim15 (chimeric construct: parental Zea mays Glu1 with exchanged domain 496-518 of Sorghum Dhr1)) [Cicek 2000]; 26.1 mM-1 s-1 for Dhurrin (pH 5.8, 37°C, mutant Chim15 (chimeric construct: parental Zea mays Glu1 with exchanged domain 496-518 of Sorghum Dhr1)) [Cicek 2000]; 26.46 mM-1 s-1 for 2-nitrophenyl beta-D-glucopyranoside (pH 5.8, 25°C, mutant Chim21 (chimeric construct: parental Zea mays Glu1 with exchanged domain 466-473 of Sorghum Dhr1)) [Cicek 2000]; 43.91 mM-1 s-1 for 2-nitrophenyl beta-D-glucopyranoside (pH 5.8, 25°C, mutant Chim16 (chimeric construct: parental Zea mays Glu1 with exchanged domain 466-495 of Sorghum Dhr1)) [Cicek 2000]; 44.75 mM-1 s-1 for 2-nitrophenyl beta-D-glucopyranoside (pH 5.8, 25°C, mutant Chim22 (chimeric construct: parental Zea mays Glu1 with exchanged domain 481-490 of Sorghum Dhr1)) [Cicek 2000]; 47.24 mM-1 s-1 for 2-nitrophenyl beta-D-glucopyranoside (pH 5.8, 25°C, mutant Chim2 (chimeric construct: parental Zea mays Glu1 with exchanged domain 466-518 of Sorghum Dhr1)) [Cicek 2000]; 62.4 mM-1 s-1 for Dhurrin (pH 5.8, 37°C, mutant Chim2 (chimeric construct: parental Zea mays Glu1 with exchanged domain 466-518 of Sorghum Dhr1)) [Cicek 2000]; 97.88 mM-1 s-1 for 4-nitrophenyl beta-D-glucopyranoside (pH 5.8, 25°C, mutant Chim15 (chimeric construct: parental Zea mays Glu1 with exchanged domain 496-518 of Sorghum Dhr1)) [Cicek 2000]; 124 mM-1 s-1 for Dhurrin (pH 5.8, 37°C, mutant Chim17 (chimeric construct: parental Sorghum Dhr1 with exchanged domain 462-508 of Zea mays)) [Cicek 2000]; 150 mM-1 s-1 for Dhurrin (pH 5.8, 37°C, mutant Chim22 (chimeric construct: parental Zea mays Glu1 with exchanged domain 481-490 of Sorghum Dhr1)) [Cicek 2000]; 195 mM-1 s-1 for Dhurrin (pH 5.8, 37°C, mutant Chim39 (chimeric construct: parental Sorghum Dhr1 with exchanged domain 466-492 of Zea mays)) [Cicek 2000]; 196.4 mM-1 s-1 for 4-nitrophenyl beta-D-glucopyranoside (pH 5.8, 25°C, mutant Chim22 (chimeric construct: parental Zea mays Glu1 with exchanged domain 481-490 of Sorghum Dhr1)) [Cicek 2000]; 216.4 mM-1 s-1 for 4-nitrophenyl beta-D-glucopyranoside (pH 5.8, 25°C, mutant Chim16 (chimeric construct: parental Zea mays Glu1 with exchanged domain 466-495 of Sorghum Dhr1)) [Cicek 2000]; 242.6 mM-1 s-1 for 4-nitrophenyl beta-D-glucopyranoside (pH 5.8, 25°C, mutant Chim21 (chimeric construct: parental Zea mays Glu1 with exchanged domain 466-473 of Sorghum Dhr1)) [Cicek 2000]
kcat/KM in Sorghum bicolor: 276.7 mM-1 s-1 for 4-nitrophenyl beta-D-glucopyranoside (pH 5.8, 25°C, mutant Chim2 (chimeric construct: parental Zea mays Glu1 with exchanged domain 466-518 of Sorghum Dhr1)) [Cicek 2000]; 303.1 mM-1 s-1 for Dhurrin (pH 5.8, 37°C, mutant Chim16 (chimeric construct: parental Zea mays Glu1 with exchanged domain 466-495 of Sorghum Dhr1)) [Cicek 2000]; 494.8 mM-1 s-1 for Dhurrin (pH 5.8, 37°C, mutant Chim21 (chimeric construct: parental Zea mays Glu1 with exchanged domain 466-473 of Sorghum Dhr1)) [Cicek 2000]; 1349 mM-1 s-1 for Dhurrin (pH 5.8, 37°C, mutant Chim23 (chimeric construct: parental Sorghum Dhr1 with exchanged domain 492-508 of Zea mays)) [Cicek 2000]; 1494 mM-1 s-1 for Dhurrin (pH 5.8, 37°C, wild-type) [Cicek 2000]
Variants in Sorghum bicolor: E189D (substrate binding structure analysis from crystal structure) [Verdoucq 2004]; to study the mechanism of substrate specificity further, eight chimeric beta-glucosidases are constructed by replacing peptide sequences within the C-terminal region of Zea mays Glu1 with the homologous peptide sequences of Sorghum Dhr1 or vice versa. Replacing the peptide 466FAGFTERY473 of Zea mays Glu1 with the homologous peptide 462SSGYTERF469 of Sorghum Dhr1 or replacing the peptide 481NNNCTRYMKE490 in Glu1 with the homologous peptide 477ENGCERTMKR486 of Dhr1 is sufficient to confer to Zea mays Glu1 the ability to hydrolyze dhurrin [Cicek 2000]; A375P (Km (2-nitrophenyl beta-D-glucopyranoside) decreased compared to wild-type, kcat (2-nitrophenyl beta-D-glucopyranoside) decreased. Relative efficacy toward (2-nitrophenyl beta-D-glucopyranoside) similar to wild-type. Km (dhurrin) similar to wild-type, kcat drastically decreased) [Verdoucq 2003]; F469Y (Km (2-nitrophenyl beta-D-glucopyranoside) increased compared to wild-type, kcat (2-nitrophenyl beta-D-glucopyranoside) decreased. Relative efficacy toward (2-nitrophenyl beta-D-glucopyranoside) significantly decreased by factor 2.5. Km (dhurrin) similar to wild-type, kcat drastically decreased) [Verdoucq 2003]; V196F/L203F (Km (2-nitrophenyl beta-D-glucopyranoside) decreased compared to wild-type, kcat (2-nitrophenyl beta-D-glucopyranoside) decreased. Relative efficacy toward (2-nitrophenyl beta-D-glucopyranoside) similar to wild-type. Km (dhurrin) similar to wild-type, kcat drastically decreased) [Verdoucq 2003]
pH optimum in Sorghum bicolor: 5.8 (assay at) [Cicek 2000, Verdoucq 2003]
Temperature optimum in Sorghum bicolor: 25 °C (assay at 25°C, substrates: 2-nitrophenyl beta-D-glucopyranoside and 4-nitrophenyl beta-D-glucopyranoside) [Cicek 2000]; 37 °C (assay at 37°C, substrates: dhurrin and DIMBOA-glucose) [Cicek 2000]; 37 °C (assay at) [Verdoucq 2003]
Crystal structure in Sorghum bicolor: wild-type Dhr1, and Dhr1 mutant E189D in complex with dhurrin, hanging drop vapour diffusion method, 0.002 ml of 8 mg/ml protein in 20 mM Tris, pH 7.0, mixed with an equal volume of reservoir solution containing 0.1 M HEPES, pH 7.5, 2.0 M ammonium sulfate, and 50 mM NaCl, X-ray diffraction structure determination and analysis at 1.9-2.0 A resolution [Verdoucq 2004]
Cloning in Sorghum bicolor: overexpression of Dhr1 and mutant E189D in Escherichia coli as His-tagged proteins [Verdoucq 2004]; expressed in Escherichia coli as a His-tagged fusion protein [Cicek 2000, Verdoucq 2003]
Purification in Sorghum bicolor: recombinant His-tagged Dhr1 and mutant E189D from Escherichia coli by nickel affinity chromatography [Verdoucq 2004]; using Ni-NTA chromatography [Cicek 2000, Verdoucq 2003]
Names used in Sorghum bicolor: Dhr1 [Verdoucq 2004]; dhurrinase-1 [Verdoucq 2004]; SbDhr1 [Cicek 2000, Verdoucq 2003]

Protein in Caldicellulosiruptor saccharolyticus: studied in [Plant 1988, Hansson 2001b, Singhania 2013]; Csac_1089 (A4XIG7) (strain DSM 8903) [Hong 2009]; bglA (P10482) [McCutcheon 2010]
Natural substrates and products in Caldicellulosiruptor saccharolyticus: 2-O-beta-D-glucopyranosyl-D-glucopyranose + H2O -> beta-D-glucose + D-glucose (sophorose) [Plant 1988]; 3-O-beta-D-glucopyranosyl-D-glucopyranose + H2O -> beta-D-glucose + D-glucose (laminaribiose) [Plant 1988]; 4-O-beta-D-galactopyranosyl-D-glucose + H2O -> beta-D-galactose + D-glucose (lactose) [Plant 1988]; 4-O-beta-D-glucopyranosyl-D-glucose + H2O -> beta-D-glucose + D-glucose (cellobiose) [Plant 1988]; 6-O-beta-D-glucopyranosyl-D-glucose + H2O -> beta-D-glucose + D-glucose (gentiobiose) [Plant 1988]
Substrates and products in Caldicellulosiruptor saccharolyticus: (2-hydroxymethylphenyl)-beta-D-glucopyranoside + H2O -> 2-hydroxymethylphenol + beta-D-glucose (salicin) [Plant 1988]; 2-nitrophenyl beta-D-galactopyranoside + H2O -> 2-nitrophenol + beta-D-galactopyranose [Plant 1988]; 2-nitrophenyl beta-D-glucopyranoside + H2O -> 2-nitrophenol + beta-D-glucopyranose [Plant 1988]; 4-nitrophenyl beta-D-fucoside + H2O -> 4-nitrophenol + beta-D-fucose [Plant 1988]; 4-nitrophenyl beta-D-galactoside + H2O -> 4-nitrophenol + beta-D-galactose [Plant 1988]; 4-nitrophenyl beta-D-glucopyranoside + H2O -> 4-nitrophenol + D-glucopyranose [Plant 1988, Hong 2009]; 4-nitrophenyl beta-D-xylopyranoside + H2O -> 4-nitrophenol + beta-D-xylose [Plant 1988, Hong 2009]; cellobiose + H2O -> 2 beta-D-glucose [Plant 1988, Hong 2009]; gentiobiose + H2O -> 2 beta-D-glucose [Plant 1988]; laminaribiose + H2O -> 2 beta-D-glucose [Plant 1988]; 2-nitrophenyl beta-D-galactopyranoside + H2O -> 2-nitrophenol + beta-D-galactose [Hong 2009]; 2-nitrophenyl beta-D-glucopyranoside + H2O -> 2-nitrophenol + D-glucopyranose [Hong 2009]; 4-nitrophenyl beta-D-cellobioside + H2O -> 4-nitrophenol + cellobiose [Hong 2009]; 4-nitrophenyl beta-D-fucopyranoside + H2O -> 4-nitrophenol + beta-D-fucose [Hong 2009]; 4-nitrophenyl beta-D-galactopyranoside + H2O -> 4-nitrophenol + beta-D-galactose [Hong 2009]; 4-nitrophenyl beta-D-lactopyranoside + H2O -> 4-nitrophenol + beta-D-lactose [Hong 2009]; cellobiose + H2O -> ? (highest specific activity) [Hong 2009]; cellopentaose + H2O -> ? [Hong 2009]; cellotetraose + H2O -> ? [Hong 2009]; cellotriose + H2O -> ? [Hong 2009]; cello-oligosaccharides from n equal 2 to 5 as substrates using 4 mM each sugar and 3 units/mg of enzyme are completely hydrolyzed to beta-D-glucose at 70°C within 16 h [Hong 2009]; the enzyme does not hydrolyze 4-nitrophenyl-alpha-D-glucopyranoside, 4-nitrophenyl-alpha-D-galactopyranoside, 4-nitrophenyl-alpha-L-arabinopyranoside, 4-nitrophenyl-beta-D-maltopyranoside, 4-nitrophenyl-beta-D-mannopyranoside, and 4-nitrophenyl-beta-L-arabinopyranoside [Hong 2009]; 4-nitrophenyl beta-D-glucopyranoside + H2O -> 4-nitrophenol + beta-D-glucose (the enzyme catalysed both hydrolysis and transglycosylation) [Hansson 2001b]; the selectivity hexanol vs. water increases with increasing water activity in the reaction medium. It seems that the ideal condition for the transglycosylation reaction is a water activity close to 1.0 [Hansson 2001b]
Inhibitors (-) in Caldicellulosiruptor saccharolyticus: 1-O-methyl-beta-D-glucose (competitive inhibition, Ki: 17.5 mM) [Plant 1988]; Co2+ (destabilizing effect) [Plant 1988]; D-glucono-1,4-lactone (Ki: 1.6 mM) [Plant 1988]; D-glucono-1,5-lactone (Ki: 0.09 mM) [Plant 1988]; Hg2+ (strong inactivation at 0.5 mM, reversal by addition of 10 mM beta-mercaptoethanol) [Plant 1988]; La3+ (rapid inactivation at 3 mM) [Plant 1988]; N-ethylmaleimide (rapid loss of activity at 5 mM, reversal by addition of beta-mercaptoethanol) [Plant 1988]; Ni2+ (strong inhibition) [Plant 1988]; SDS (complete inhibition at 1 mg/ml) [Plant 1988]
KM in Caldicellulosiruptor saccharolyticus: 0.24 mM for 4-nitrophenyl-beta-D-fucoside [Plant 1988]; 0.29 mM for 2-nitrophenyl beta-D-glucopyranoside [Plant 1988]; 0.51 mM for 4-nitrophenyl-beta-D-glucopyranoside [Plant 1988]; 1.88 mM for Salicin [Plant 1988]; 1.94 mM for 4-nitrophenyl-beta-D-galactopyranoside [Plant 1988]; 2.12 mM for 2-nitrophenyl beta-D-galactopyranoside [Plant 1988]; 3 mM for laminaribiose [Plant 1988]; 5.2 mM for sophorose [Plant 1988]; 6.93 mM for 4-nitrophenyl-beta-D-xyloside [Plant 1988]; 18.2 mM for cellobiose [Plant 1988]; 21.5 mM for gentiobiose [Plant 1988]; 120 mM for lactose [Plant 1988]; 0.44 mM for 4-nitrophenyl-beta-D-fucopyranoside (in 50 mM citrate buffer, at pH 5.5 and 70°C) [Hong 2009]; 0.67 mM for 4-nitrophenyl-beta-D-glucopyranoside (in 50 mM citrate buffer, at pH 5.5 and 70°C) [Hong 2009]; 1.93 mM for 4-nitrophenyl-beta-D-galactopyranoside (in 50 mM citrate buffer, at pH 5.5 and 70°C) [Hong 2009]
kcat in Caldicellulosiruptor saccharolyticus: 82 s-1 for 4-nitrophenyl-beta-D-galactopyranoside (in 50 mM citrate buffer, at pH 5.5 and 70°C) [Hong 2009]; 387 s-1 for 4-nitrophenyl-beta-D-glucopyranoside (in 50 mM citrate buffer, at pH 5.5 and 70°C) [Hong 2009]; 516 s-1 for 4-nitrophenyl-beta-D-fucopyranoside (in 50 mM citrate buffer, at pH 5.5 and 70°C) [Hong 2009]
kcat/KM in Caldicellulosiruptor saccharolyticus: 42 mM-1 s-1 for 4-nitrophenyl-beta-D-galactopyranoside (in 50 mM citrate buffer, at pH 5.5 and 70°C) [Hong 2009]; 579 mM-1 s-1 for 4-nitrophenyl-beta-D-glucopyranoside (in 50 mM citrate buffer, at pH 5.5 and 70°C) [Hong 2009]; 1185 mM-1 s-1 for 4-nitrophenyl-beta-D-fucopyranoside (in 50 mM citrate buffer, at pH 5.5 and 70°C) [Hong 2009]
Specific activity in Caldicellulosiruptor saccharolyticus: 560 µmol/min/mg [Plant 1988]; 0.08 µmol/min/mg (crude extract, at 70°C) [Hong 2009]; 0.28 µmol/min/mg (after 163fold purification, using 2-nitrophenyl-beta-D-galactopyranoside as substrate, at 70°C) [Hong 2009]; 0.3 µmol/min/mg (after 163fold purification, using 2-nitrophenyl-beta-D-glucopyranoside as substrate, at 70°C) [Hong 2009]; 0.32 µmol/min/mg (after 163fold purification, using 4-nitrophenyl-beta-D-xylopyranoside as substrate, at 70°C) [Hong 2009]; 0.75 µmol/min/mg (after 163fold purification, using 4-nitrophenyl-beta-D-lactopyranoside as substrate, at 70°C) [Hong 2009]; 1.3 µmol/min/mg (after 163fold purification, using 4-nitrophenyl-beta-D-cellobioside as substrate, at 70°C) [Hong 2009]; 6.1 µmol/min/mg (after 163fold purification, using 4-nitrophenyl-beta-D-galactopyranoside as substrate, at 70°C) [Hong 2009]; 6.8 µmol/min/mg (after 163fold purification, using cellopentaose as substrate, at 70°C) [Hong 2009]; 9.5 µmol/min/mg (after 163fold purification, using cellotriose as substrate, at 70°C) [Hong 2009]; 10.8 µmol/min/mg (after 163fold purification, using cellotetraose as substrate, at 70°C) [Hong 2009]; 13 µmol/min/mg (after 163fold purification, using 4-nitrophenyl-beta-D-glucopyranoside as substrate, at 70°C) [Hong 2009]; 14.7 µmol/min/mg (after 163fold purification, using 4-nitrophenyl-beta-D-fucopyranoside as substrate, at 70°C) [Hong 2009]; 16.2 µmol/min/mg (after 163fold purification, using cellobiose as substrate, at 70°C) [Hong 2009]
Source tissue in Caldicellulosiruptor saccharolyticus: cell culture [Plant 1988]
Subunits in Caldicellulosiruptor saccharolyticus: homodimer (2 * 54000, SDS-PAGE) [Hong 2009]
Molecular weight in Caldicellulosiruptor saccharolyticus: 54000 Da (2 * 54000, SDS-PAGE) [Hong 2009]; 108000 Da (gel filtration) [Hong 2009]
pH optimum in Caldicellulosiruptor saccharolyticus: 6-6.5 [Plant 1988]; 5.5 [Hong 2009, Singhania 2013]
Temperature optimum in Caldicellulosiruptor saccharolyticus: 70 °C [Hong 2009, Singhania 2013]
Thermal stability in Caldicellulosiruptor saccharolyticus: 80 °C (half-life: 15 h) [Plant 1988]; 60-80 °C (the half-lives of the enzyme at 60, 70, and 80°C are 250, 24.3, and 0.4 h) [Hong 2009]
Stability in Caldicellulosiruptor saccharolyticus: stable in the presence of cetyl-trimethylammonium bromide [Plant 1988]; stable in the presence of urea [Plant 1988]
Organic solvents in Caldicellulosiruptor saccharolyticus: tetrahydrofuran (unstable above 20%, v/v) [Plant 1988]
Cloning in Caldicellulosiruptor saccharolyticus: expression in Escherichia coli [Plant 1988]; expressed in Escherichia coli [Singhania 2013]
Purification in Caldicellulosiruptor saccharolyticus: to homogeneity, recombinant enzyme [Plant 1988]; heat treatment and His-Trap affinity chromatography [Hong 2009]
Application in Caldicellulosiruptor saccharolyticus: molecular biology (a reporter gene for the localization of mammalian cells and transgenic tissues based on detection of the bglA (SYNbglA) gene of Caldocellum saccharolyticum that encodes a thermophilic beta-glucosidase is presented. SYNbglA expression can be localized in situ or detected quantitatively in colorimetric assays and can be co-localized with Escherichia coli beta-galactosidase. SYNbglA can be detected in tissue wholemounts and in frozen and wax embedded sections) [McCutcheon 2010]; industry (beta-glucosidase is a key enzyme involved in sugar-enzyme platform for fuel ethanol production from lignocellulosic biomass) [Singhania 2013]
Names used in Caldicellulosiruptor saccharolyticus: SYNbglA (thermophilic beta-glucosidase) [McCutcheon 2010]; beta-D-glucoside glucohydrolase [Singhania 2013]; Bgl [Singhania 2013]

Protein in Putranjiva roxburghii: A0A023MIF8 [Kar 2017a, Kar 2017b]
Substrates and products in Putranjiva roxburghii: 4-methylumbelliferyl beta-D-galactopyranoside + H2O -> 4-methylumbelliferone + beta-D-galactose [Kar 2017a]; 4-methylumbelliferyl beta-D-glucopyranoside + H2O -> 4-methylumbelliferone + beta-D-glucose [Kar 2017a]; 4-nitrophenyl beta-D-cellobioside + H2O -> 4-nitrophenol + cellobiose [Kar 2017a]; 4-nitrophenyl beta-D-fucopyranoside + H2O -> 4-nitrophenol + beta-D-fucose [Kar 2017a]; 4-nitrophenyl beta-D-galactopyranoside + H2O -> 4-nitrophenol + beta-D-galactose [Kar 2017a]; 4-nitrophenyl beta-D-glucopyranoside + H2O -> 4-nitrophenol + beta-D-glucose [Kar 2017a]; amygdalin + 2 H2O -> mandelonitrile + 2 D-glucose [Kar 2017a]; arbutin + H2O -> 4-hydroxyphenol + D-glucose [Kar 2017a]; cellobiose + H2O -> 2 D-glucose [Kar 2017a]; salicin + H2O -> saligenin + beta-D-glucose [Kar 2017a]; 4-nitrophenyl beta-D-fucopyranoside + H2O -> 4-nitrophenol + beta-D-fucopyranose (relative activity of 125% as compared to 4-nitrophenyl beta-D-glucopyranoside. Maximum hydrolytic activity for beta-D-fucopyranoside followed by 4-nitrophenyl beta-D-glucopyranoside and 4-nitrophenyl beta-D-galactopyranoside) [Kar 2017b]; 4-nitrophenyl beta-D-galactopyranoside + H2O -> 4-nitrophenol + beta-D-galactopyranose (maximum hydrolytic activity for beta-D-fucopyranoside followed by 4-nitrophenyl beta-D-glucopyranoside and 4-nitrophenyl beta-D-galactopyranoside) [Kar 2017b]; 4-nitrophenyl beta-D-glucopyranoside + H2O -> 4-nitrophenol + beta-D-glucopyranose (maximum hydrolytic activity for beta-D-fucopyranoside followed by 4-nitrophenyl beta-D-glucopyranoside and 4-nitrophenyl beta-D-galactopyranoside) [Kar 2017b]; cellobiose + H2O -> 2 beta-D-glucose [Kar 2017b]
Metals and ions in Putranjiva roxburghii: Ba2+ (1 mM, native enzyme is activated to 111.6% of control, recombinant enzyme is activated to 109.1% of control, beta-glucosidase activity) [Kar 2017b]; Fe2+ (1 mM, native enzyme is activated to 130.0% of control, recombinant enzyme is activated to 127.3% of control, beta-glucosidase activity) [Kar 2017b]; Mn2+ (1 mM, native enzyme is activated to 102.3% of control, recombinant enzyme is activated to 106.4% of control, beta-glucosidase activity) [Kar 2017b]; Pb2+ (1 mM, native enzyme is activated to 109.3% of control, recombinant enzyme is activated to 110.6% of control, beta-glucosidase activity) [Kar 2017b]
Activators (+) in Putranjiva roxburghii: DMSO (10% (v/v), native enzyme is activated to 102.3% of control, recombinant enzyme is activated to 106.4% of control, beta-glucosidase activity) [Kar 2017b]; EDTA (1 mM, native enzyme is activated to 110.7% of control, recombinant enzyme is activated to 108.2% of control, beta-glucosidase activity) [Kar 2017b]; SDS (1 mg/ml, native enzyme is activated to 118.3% of control, recombinant enzyme is activated to 115.6% of control, beta-glucosidase activity) [Kar 2017b]; Triton X-100 (10 mg/ml, native enzyme is activated to 113.4% of control, recombinant enzyme is activated to 111.7% of control, beta-glucosidase activity) [Kar 2017b]
Inhibitors (-) in Putranjiva roxburghii: 2-mercaptoethanol (1 mM, 9% loss of activity of native enzyme, 10% loss of activity of recombinant enzyme, beta-glucosidase activity) [Kar 2017b]; Cr3+ (1 mM, 29% loss of activity of native enzyme, 30% loss of activity of recombinant enzyme, beta-glucosidase activity) [Kar 2017b]; delta-gluconolactone (5 mM, 85% loss of activity of native enzyme, 86% loss of activity of recombinant enzyme, beta-glucosidase activity) [Kar 2017b]; DTT (1 mM, 4% loss of activity of native enzyme, 5% loss of activity of recombinant enzyme, beta-glucosidase activity) [Kar 2017b]; Guanidine HCl (10 mM, 8% loss of activity of native enzyme, 10% loss of activity of recombinant enzyme, beta-glucosidase activity) [Kar 2017b]; Hg2+ (1 mM, 55% loss of activity of native enzyme, 58% loss of activity of recombinant enzyme, beta-glucosidase activity) [Kar 2017b]; Mg2+ (1 mM, 7% loss of activity, native and recombinant enzyme, beta-glucosidase activity) [Kar 2017b]; significant resistant to D-glucose concentration up to 500 mM [Kar 2017b]; N-bromosuccinamide (2 mM, 92% loss of activity of native enzyme, 94% loss of activity of recombinant enzyme, beta-glucosidase activity) [Kar 2017b]; Ni2+ (1 mM, 16% loss of activity of native enzyme, 18% loss of activity of recombinant enzyme, beta-glucosidase activity) [Kar 2017b]; Zn2+ (1 mM, 47% loss of activity of native enzyme, 52% loss of activity of recombinant enzyme, beta-glucosidase activity) [Kar 2017b]
KM in Putranjiva roxburghii: 0.47 mM for 4-nitrophenyl beta-D-fucopyranoside (pH not specified in the publication, temperature not specified in the publication) [Kar 2017a]; 0.52 mM for 4-nitrophenyl beta-D-glucopyranoside (pH not specified in the publication, temperature not specified in the publication) [Kar 2017a]; 0.65 mM for 4-nitrophenyl beta-D-galactopyranoside (pH not specified in the publication, temperature not specified in the publication) [Kar 2017a]; 0.77 mM for cellobiose (pH not specified in the publication, temperature not specified in the publication) [Kar 2017a]; 2.01 mM for 4-nitrophenyl beta-D-cellobioside (pH not specified in the publication, temperature not specified in the publication) [Kar 2017a]; 0.46 mM for 4-nitrophenyl beta-D-fucopyranoside (pH 4.6, 37°C, native enzyme) [Kar 2017b]; 0.51 mM for 4-nitrophenyl beta-D-fucopyranoside (pH 4.6, 37°C, recombinant enzyme) [Kar 2017b]; 0.53 mM for 4-nitrophenyl beta-D-glucopyranoside (pH 4.6, 37°C, native enzyme) [Kar 2017b]; 0.58 mM for 4-nitrophenyl beta-D-glucopyranoside (pH 4.6, 37°C, recombinant enzyme) [Kar 2017b]; 0.64 mM for 4-nitrophenyl beta-D-galactopyranoside (pH 4.6, 37°C, native enzyme) [Kar 2017b]; 0.68 mM for 4-nitrophenyl beta-D-galactopyranoside (pH 4.6, 37°C, recombinant enzyme) [Kar 2017b]; 0.81 mM for cellobiose (pH 4.6, 37°C, native enzyme) [Kar 2017b]; 0.87 mM for cellobiose (pH 4.6, 37°C, recombinant enzyme) [Kar 2017b]
kcat in Putranjiva roxburghii: 7.56 s-1 for 4-nitrophenyl beta-D-cellobioside (pH not specified in the publication, temperature not specified in the publication) [Kar 2017a]; 7.88 s-1 for cellobiose (pH not specified in the publication, temperature not specified in the publication) [Kar 2017a]; 7.95 s-1 for 4-nitrophenyl beta-D-galactopyranoside (pH not specified in the publication, temperature not specified in the publication) [Kar 2017a]; 11.7 s-1 for 4-nitrophenyl beta-D-glucopyranoside (pH not specified in the publication, temperature not specified in the publication) [Kar 2017a]; 14.05 s-1 for 4-nitrophenyl beta-D-fucopyranoside (pH not specified in the publication, temperature not specified in the publication) [Kar 2017a]; 5.82 s-1 for 4-nitrophenyl beta-D-galactopyranoside (pH 4.6, 37°C, recombinant enzyme) [Kar 2017b]; 6.95 s-1 for cellobiose (pH 4.6, 37°C, recombinant enzyme) [Kar 2017b]; 7.39 s-1 for 4-nitrophenyl beta-D-galactopyranoside (pH 4.6, 37°C, native enzyme) [Kar 2017b]; 8.12 s-1 for cellobiose (pH 4.6, 37°C, native enzyme) [Kar 2017b]; 10.39 s-1 for 4-nitrophenyl beta-D-glucopyranoside (pH 4.6, 37°C, recombinant enzyme) [Kar 2017b]; 12 s-1 for 4-nitrophenyl beta-D-glucopyranoside (pH 4.6, 37°C, native enzyme) [Kar 2017b]; 12.71 s-1 for 4-nitrophenyl beta-D-fucopyranoside (pH 4.6, 37°C, recombinant enzyme) [Kar 2017b]; 14.77 s-1 for 4-nitrophenyl beta-D-fucopyranoside (pH 4.6, 37°C, native enzyme) [Kar 2017b]
kcat/KM in Putranjiva roxburghii: 3.76 mM-1 s-1 for 4-nitrophenyl beta-D-cellobioside (pH not specified in the publication, temperature not specified in the publication) [Kar 2017a]; 10.2 mM-1 s-1 for cellobiose (pH not specified in the publication, temperature not specified in the publication) [Kar 2017a]; 12.2 mM-1 s-1 for 4-nitrophenyl beta-D-galactopyranoside (pH not specified in the publication, temperature not specified in the publication) [Kar 2017a]; 22.6 mM-1 s-1 for 4-nitrophenyl beta-D-glucopyranoside (pH not specified in the publication, temperature not specified in the publication) [Kar 2017a]; 29.9 mM-1 s-1 for 4-nitrophenyl beta-D-fucopyranoside (pH not specified in the publication, temperature not specified in the publication) [Kar 2017a]; 7.99 mM-1 s-1 for cellobiose (pH 4.6, 37°C, recombinant enzyme) [Kar 2017b]; 8.57 mM-1 s-1 for 4-nitrophenyl beta-D-galactopyranoside (pH 4.6, 37°C, recombinant enzyme) [Kar 2017b]; 10.1 mM-1 s-1 for cellobiose (pH 4.6, 37°C, native enzyme) [Kar 2017b]; 11.5 mM-1 s-1 for 4-nitrophenyl beta-D-galactopyranoside (pH 4.6, 37°C, native enzyme) [Kar 2017b]; 14.9 mM-1 s-1 for 4-nitrophenyl beta-D-fucopyranoside (pH 4.6, 37°C, recombinant enzyme) [Kar 2017b]; 17.9 mM-1 s-1 for 4-nitrophenyl beta-D-glucopyranoside (pH 4.6, 37°C, recombinant enzyme) [Kar 2017b]; 22.6 mM-1 s-1 for 4-nitrophenyl beta-D-glucopyranoside (pH 4.6, 37°C, native enzyme) [Kar 2017b]; 32.1 mM-1 s-1 for 4-nitrophenyl beta-D-fucopyranoside (pH 4.6, 37°C, native enzyme) [Kar 2017b]
Specific activity in Putranjiva roxburghii: 119 µmol/min/mg (substrate beta-D-glucopyranoside, pH not specified in the publication, temperature not specified in the publication) [Kar 2017a]
Function in Putranjiva roxburghii: physiological function (the enzyme may be involved in plant defence) [Kar 2017b]
Localisation in Putranjiva roxburghii: extracellular [Kar 2017a]
Post-translational modification in Putranjiva roxburghii: glycoprotein [Kar 2017a]
Variants in Putranjiva roxburghii: E173N (mutant enzyme shows no activity) [Kar 2017b]; E389N (mutant enzyme shows no activity) [Kar 2017b]; E446N (beta-fucosidase activity is 26.49% compared to wild-type activity, beta-glucosidase activity is 21.37% compared to wild-type activity, beta-galactosidase activity is 15.7% compared to wild-type activity) [Kar 2017b]; N172A (beta-fucosidase activity is 18.38% compared to wild-type activity, beta-glucosidase activity is 17.65% compared to wild-type activity, beta-galactosidase activity is 13.4% compared to wild-type activity) [Kar 2017b]
Subunits in Putranjiva roxburghii: x * 68000, SDS-PAGE [Kar 2017a]
pH optimum in Putranjiva roxburghii: 5 [Kar 2017a]; 4.6 (recombinant enzyme, glucosidase activity) [Kar 2017b]
Temperature optimum in Putranjiva roxburghii: 65 °C [Kar 2017a]; 65 °C (native and recombinant enzyme, beta-glucosidase activity) [Kar 2017b]
pH stability in Putranjiva roxburghii: 4-8 (native and recombinant enzyme are stable over a broad pH range of 4.0-8.0 with maximum retention of their catalytic activity. However, activities decline quickly below pH 4.0) [Kar 2017b]
Thermal stability in Putranjiva roxburghii: 75 °C (stable for 60 min) [Kar 2017a]; 25-65 °C (native and recombinant enzymes are stable) [Kar 2017b]; 70 °C (1 h, the native enzyme retains 67% of its activity while the recombinant enzyme preserves 35%) [Kar 2017b]
Cloning in Putranjiva roxburghii: expression in Saccharomyces cerevisiae [Kar 2017a]; overexpression in Escherichia coli [Kar 2017b]
Purification in Putranjiva roxburghii: recombinant protein [Kar 2017a]; a single step concanvalin A affinity chromatography for native PRGH1 improves the yield and reduced the purification time [Kar 2017b]
Application in Putranjiva roxburghii: degradation (use for bioethanol production from different cellulosic biomass sources. Using simultaneous saccharification and fermentation, 9.47 g/l and 14.32 g/l of bioethanol can be obtained from carboxymethyl cellulose and pretreated rice straw, respectively) [Kar 2017a]; industry (potentially an important industrial enzyme due to the broad specificity, catalytic efficiency and thermostability) [Kar 2017b]
Names used in Putranjiva roxburghii: PRGH1 [Kar 2017b]

References:
[Plant 1988] Plant, A.R.; Oliver, J.E.; Patchett, M.L.; Daniel, R.M.; Morgan, H.W. Stability and substrate specificity of a beta-glucosidase from the thermophilic bacterium Tp8 cloned into Escherichia coli (1988), Arch. Biochem. Biophys., 262, 181-188.
[Verdoucq 2004] Verdoucq, L.; Moriniere, J.; Bevan, D.R.; Esen, A.; Vasella, A.; Henrissat, B.; Czjze, M. Structural determinants of substrate specificity in family 1 beta-glucosidases: novel insights from the crystal structure of sorghum dhurrinase-1, a plant beta-glucosidase with strict specificity, in complex with its natural substrate (2004), J. Biol. Chem., 279, 31796-31803.
[Hong 2009] Hong, M.R.; Kim, Y.S.; Park, C.S.; Lee, J.K.; Kim, Y.S.; Oh, D.K. Characterization of a recombinant beta-glucosidase from the thermophilic bacterium Caldicellulosiruptor saccharolyticus (2009), J. Biosci. Bioeng., 108, 36-40.
[McCutcheon 2010] McCutcheon, S.C.; Jones, K.; Cumming, S.A.; Kemp, R.; Ireland-Zecchini, H.; Saunders, J.C.; Houghton, C.A.; Howard, L.A.; Winton, D.J. Characterization of a heat resistant beta-glucosidase as a new reporter in cells and mice (2010), BMC Biol., 8, 89.
[Cicek 2000] Cicek, M.; Blanchard, D.; Bevan, D.R.; Esen, A. The aglycone specificity-determining sites are different in 2, 4-dihydroxy-7-methoxy-1,4-benzoxazin-3-one (DIMBOA)-glucosidase (Maize beta -glucosidase) and dhurrinase (Sorghum beta -glucosidase) (2000), J. Biol. Chem., 275, 20002-20011.
[Verdoucq 2003] Verdoucq, L.; Czjzek, M.; Moriniere, J.; Bevan, D.R.; Esen, A. Mutational and structural analysis of aglycone specificity in maize and sorghum beta-glucosidases (2003), J. Biol. Chem., 278, 25055-25062.
[Hansson 2001b] Hansson, T.; Andersson, M.; Wehtje, E.; Adlercreutz, P. Influence of water activity on the competition between beta-glycosidase-catalysed transglycosylation and hydrolysis in aqueous hexanol (2001), Enzyme Microb. Technol., 29, 527-534.
[Singhania 2013] Singhania, R.R.; Patel, A.K.; Sukumaran, R.K.; Larroche, C.; Pandey, A. Role and significance of beta-glucosidases in the hydrolysis of cellulose for bioethanol production (2013), Biores. Technol., 127, 500-507.
[Kar 2017a] Kar, B.; Verma, P.; den Haan, R.; Sharma, A. Characterization of a recombinant thermostable beta-glucosidase from Putranjiva roxburghii expressed in Saccharomyces cerevisiae and its use for efficient biomass conversion (2017), Process Biochem., 63, 66-75 .
[Kar 2017b] Kar, B.; Verma, P.; Patel, G.K.; Sharma, A.K. Molecular cloning, characterization and in silico analysis of a thermostable beta-glucosidase enzyme from Putranjiva roxburghii with a significant activity for cellobiose (2017), Phytochemistry, 140, 151-165 .